MNXR147611: NTP phosphohydrolase

Reaction: NTP (MNXM729018) + H2O (WATER) = NDP (MNXM735704) + phosphate (MNXM9)
Not balanced or not checked.
Compounds:
- NTP (MNXM729018; seedM:cpd00173), C5H9O13P3*, charge -3, SMILES [*][C@@H]1O[C@H](COP(=O)([O-])OP(=O)([O-])OP(=O)([O-])O)[C@@H](O)[C@H]1O
- H2O (WATER; mnx:WATER), H2O, charge 0, SMILES [H]O[H]
- NDP (MNXM735704; seedM:cpd00354), C5H9O10P2*, charge -2, SMILES [*][C@@H]1O[C@H](COP(=O)([O-])OP(=O)([O-])O)[C@@H](O)[C@H]1O
- phosphate (MNXM9; chebi:43474), HO4P, charge -2, SMILES [H]OP(=O)([O-])[O-]
EC numbers: 3.6.1.15 (nucleoside-triphosphate phosphatase)

The same reaction in each source database:
- ModelSEED rxn01666 (NTP phosphohydrolase; R02319): H2O + NTP = Phosphate + H+ + NDP
